Mutation-activated PRKCG to mGluR1-TRPC3 signaling pathway
KEGG network element N00956, Homo sapiens
Type: Variant

Definition
Glutamate -> GRM1 -> GNAQ -> PLCB -> IP3 -> ITPR -> Ca2+ -> PRKCG* -| TRPC3

Steps
Step 1: Glutamate (L-Glutamate) activates GRM1.
Step 2: GRM1 activates GNAQ.
Step 3: GNAQ activates PLCB (PLCB1, PLCB2, PLCB3, PLCB4).
Step 4: PLCB leads to IP3 (D-myo-Inositol 1, 4, 5-trisphosphate).
Step 5: IP3 activates ITPR (ITPR1, ITPR2, ITPR3).
Step 6: ITPR leads to Ca2+ (Calcium cation).
Step 7: Ca2+ activates PRKCG*.
Step 8: PRKCG* inhibits TRPC3.

Variants
5582v2 (PRKCG*)  PRKCG activating mutation

Metabolites
L-Glutamate (C00025)
D-myo-Inositol 1,4,5-trisphosphate (C01245)
Calcium cation (C00076)

Genes
GRM1; glutamate metabotropic receptor 1 (GeneID 2911)
GNAQ; G protein subunit alpha q (GeneID 2776)
PLCB1; phospholipase C beta 1 (GeneID 23236)
PLCB2; phospholipase C beta 2 (GeneID 5330)
PLCB3; phospholipase C beta 3 (GeneID 5331)
PLCB4; phospholipase C beta 4 (GeneID 5332)
ITPR1; inositol 1,4,5-trisphosphate receptor type 1 (GeneID 3708)
ITPR2; inositol 1,4,5-trisphosphate receptor type 2 (GeneID 3709)
ITPR3; inositol 1,4,5-trisphosphate receptor type 3 (GeneID 3710)
PRKCG; protein kinase C gamma (GeneID 5582)
TRPC3; transient receptor potential cation channel subfamily C member 3 (GeneID 7222)

Network maps
Spinocerebellar ataxia (nt06462)
Pathways of neurodegeneration (nt06466)

Pathways
Spinocerebellar ataxia (hsa05017)

Diseases
Spinocerebellar ataxia (SCA) (H00063)

References
Adachi N et al. Enzymological analysis of mutant protein kinase Cgamma causing spinocerebellar ataxia type 14 and dysfunction in Ca2+ homeostasis. J Biol Chem 283:19854-63 (2008) doi:10.1074/jbc.M801492200
Wong MMK et al. Neurodegeneration in SCA14 is associated with increased PKCgamma kinase activity, mislocalization and aggregation. Acta Neuropathol Commun 6:99 (2018) doi:10.1186/s40478-018-0600-7
Chen DH et al. The clinical and genetic spectrum of spinocerebellar ataxia 14. Neurology 64:1258-60 (2005) doi:10.1212/01.WNL.0000156801.64549.6B
Klebe S et al. New mutations in protein kinase Cgamma associated with spinocerebellar ataxia type 14. Ann Neurol 58:720-9 (2005) doi:10.1002/ana.20628
